Organism: Mus musculus

Receptors in cell-cell communication lists:
- Ntrk1 (High affinity nerve growth factor receptor): listed by NicheNet v1; predicted

Ligand: Rabep2
Protein name: Rab GTPase-binding effector protein 2